Tetrahydrobiopterin in Thermotoga maritima MSB8
Subsystem of Published model T_Maritima, a genome-scale metabolic model of Thermotoga maritima MSB8. It holds 1 reaction and 1 gene.
The model file names no subsystems; reactions are grouped by the subsystem or pathway that their identifiers have in BiGG, VMH, KEGG or MetaCyc, so a group may be only a fragment of its pathway.

1. 6-pyruvoyltetrahydropterin synthase, EC 4.2.3.12
   2-Amino-4-hydroxy-6-(erythro-1,2,3-trihydroxypropyl)dihydropteridine triphosphate => 6-Pyruvoyl-5,6,7,8-tetrahydropterin + Inorganic triphosphate  (cytoplasm)
   Genes: TM_0038